CRKL-WAS-WIPF1-ZAP70 complex
Homo sapiens, CORUM

In unstimulated cells CrkL,WIP, and WASP exist as a preformed complex. TCR ligation results in the formation of a ZAP-70-CrkL-WIP-WASP complex, which is recruited to lipid rafts and the immunological synapse.

Synonyms: ZAP70-CRKL-WIPF1-WAS complex; ZAP-70-CrkL-WIP-WASP complex
Functions: intracellular signal transduction; membrane raft
Cell line: Jurkat cells
Purification: coimmunoprecipitation
Reference: PMID 12504004

Subunits (4):
- WIPF1 (WAS/WASL interacting protein family member 1): WAS/WASL-interacting protein family member 1
- ZAP70 (zeta chain of T cell receptor associated protein kinase 70): Tyrosine-protein kinase ZAP-70
- CRKL (CRK like proto-oncogene, adaptor protein): Crk-like protein
- WAS (WASP actin nucleation promoting factor): Actin nucleation-promoting factor WAS
